Organism: Saccharolobus islandicus (strain L.S.2.15 / Lassen #1) (Sulfolobus islandicus)

Sub-pathway: GMP from XMP (L-Gln route)
Step 1 of 1: GMP synthase [glutamine-hydrolyzing] subunit B, gene guaAB (LS215_2297), UniProt C3MJX9, EC 6.3.5.2
  XMP + L-glutamine + ATP + H2O = GMP + L-glutamate + AMP + diphosphate + 2 H(+) [RHEA:11680]
  Evidence for the pathway: by sequence model

Pathway: GMP biosynthesis (purine metabolism) in Saccharolobus islandicus (strain L.S.2.15 / Lassen #1) (Sulfolobus islandicus).
